Alms1 (MGI:MGI:1934606)
Organism: Mus musculus
Type: Gene Ontology causal activity model

Annotated activities:
- Alms1 has alpha-actinin binding; input Actn4 [physical interaction: PMID 22693585]
- Alms1 has alpha-actinin binding; input Actn2 [physical interaction: PMID 22693585]
- Alms1 has alpha-actinin binding; input Actn1 [physical interaction: PMID 22693585]
- Alms1 has alpha-actinin binding; input Actn3 [physical interaction: PMID 22693585]
- Alms1 acts causally upstream of or within epithelial cell proliferation (occurs in renal cortex; acts on population of epithelial cell) [mutant phenotype: PMID 17206865]
- Alms1 acts causally upstream of or within lipid metabolic process [mutant phenotype: PMID 16000322]
- Alms1 acts causally upstream of or within cholesterol homeostasis [mutant phenotype: PMID 17206865]
- Alms1 acts causally upstream of or within cilium assembly (occurs in renal proximal tubule; occurs in epithelial cell) [mutant phenotype: PMID 17206865]
- Alms1 acts causally upstream of or within ovulation [mutant phenotype: PMID 16513793]
- Alms1 acts causally upstream of or within spermatid development (occurs in spermatid; occurs in testis) [mutant phenotype: PMID 16513793]
- Alms1 acts causally upstream of or within negative regulation of multicellular organism growth [mutant phenotype: PMID 16513793]
- Alms1 acts causally upstream of or within regulation of stress fiber assembly [sequence orthology: GO_REF:0000008]
- Alms1 acts causally upstream of or within spermatid development (occurs in seminiferous tubule) [mutant phenotype: PMID 17206865]
- Alms1 acts causally upstream of or within glucose homeostasis [mutant phenotype: PMID 16513793]
- Alms1 acts causally upstream of or within intracellular glucose homeostasis [sequence orthology: PMID 11941369]
- Alms1 acts causally upstream of or within negative regulation of apoptotic process [mutant phenotype: PMID 17206865]
- Alms1 acts causally upstream of or within regulation of fat cell differentiation (occurs in abdominal fat pad) [mutant phenotype: PMID 16000322]
- Alms1 acts causally upstream of or within endosomal transport [sequence orthology: GO_REF:0000008]
- Alms1 acts causally upstream of or within regulation of fat cell differentiation [mutant phenotype: PMID 17206865]
- Alms1 acts causally upstream of or within cilium assembly (occurs in epithelial cell; occurs in cortical renal tubule) [mutant phenotype: PMID 17206865]
- Alms1 acts causally upstream of or within sensory perception of sound [mutant phenotype: PMID 16000322]
- Alms1 acts causally upstream of or within cilium assembly (occurs in collecting duct; occurs in epithelial cell) [mutant phenotype: PMID 17206865]
- Alms1 acts causally upstream of or within regulation of fat cell differentiation (occurs in white fat) [mutant phenotype: PMID 16000322]
- Alms1 acts causally upstream of or within inner ear receptor cell stereocilium organization (occurs in auditory hair cell; occurs in organ of Corti) [mutant phenotype: PMID 21071598]
- Alms1 acts causally upstream of or within retinal rod cell development (occurs in retina; results in development of retinal rod cell) [mutant phenotype: PMID 16000322]
- Alms1 acts causally upstream of or within calcium-mediated signaling (occurs in collecting duct; occurs in epithelial cell) [mutant phenotype: PMID 17206865]
- Alms1 acts causally upstream of or within establishment of planar polarity (occurs in organ of Corti) [mutant phenotype: PMID 21071598]
Other statements:
- Alms1 (located in centrosome) [sequence orthology: GO_REF:0000008]